Reaction catalysed:
- a di-trans,poly-cis-polyprenol + NAD(+) = a di-trans,poly-cis-polyprenal + NADH + H(+)
- a di-trans,poly-cis-polyprenol + NADP(+) = a di-trans,poly-cis-polyprenal + NADPH + H(+)
- a di-trans,poly-cis-dolichol + NADP(+) = a di-trans,poly-cis-dolichal + NADPH + H(+)
- a di-trans,poly-cis-dolichol + NAD(+) = a di-trans,poly-cis-dolichal + NADH + H(+)
Rhea reactions: a di-trans,poly-cis-polyprenol + NAD(+) = a di-trans,poly-cis-polyprenal + NADH + H(+) (RHEA:80719); a di-trans,poly-cis-polyprenol + NADP(+) = a di-trans,poly-cis-polyprenal + NADPH + H(+) (RHEA:80723); a di-trans,poly-cis-dolichol + NADP(+) = a di-trans,poly-cis-dolichal + NADPH + H(+) (RHEA:80731); a di-trans,poly-cis-dolichol + NAD(+) = a di-trans,poly-cis-dolichal + NADH + H(+) (RHEA:80735)
Pathways recorded on its proteins:
- Protein modification; protein glycosylation (3)

Swiss-Prot proteins (3 in 3 organisms):
- Danio rerio (Zebrafish) (Brachydanio rerio): dhrsx (B8A5W4)
- Homo sapiens (Human): DHRSX (Q8N5I4)
- Mus musculus (Mouse): Dhrsx (Q8VBZ0)

This is EC 1.1.1.441, polyprenol dehydrogenase [NAD(P)H].
Other names: dolichal reductase
Class: Oxidoreductases (EC 1.-.-.-) > Acting on the CH-OH group of donors (EC 1.1.-.-) > With NAD(+) or NADP(+) as acceptor (EC 1.1.1.-)
Comments:
- The enzyme, present in all eukaryotes, catalyzes the dehydrogenation of ditrans,polycis-polyprenol and the reduction of dolichal as part of the pathway that converts ditrans,polycis-polyprenol to dolichol (cf. 1.3.1.94).
- The enzyme works equally well with NAD(+) and NADP(+), but due to the cellular ratios of NAD(+)/NADH and NADP(+)/NADPH, the enzyme catalyzes the oxidation of of polyprenol using NAD(+) as the electron acceptor, and the reduction of dolichal using NADPH as the electron donor.
